Regulon: L20_leader regulon
Species: Streptococcus pneumoniae TIGR4
Database: RegPrecise 3
Biological process: Ribosome biogenesis
Regulator family: RF00558
Regulog: L20_leader - Streptococcaceae
Regulator type: RNA regulatory element
Size: 3 genes in 1 operons
Method: comparative genomics reconstruction; positions are relative to the first gene's start codon

Regulated operons:
- infC-rpmI-rplT. Element: GAGAAAAGCAGAAGT... at -119 (score 71.8). Genes: infC (SP_0959): Translation initiation factor 3; rpmI (SP_0960): LSU ribosomal protein L35p; rplT (SP_0961): LSU ribosomal protein L20p.
